Reaction: thiosulfate (MNXM1094289) + 5 H2O (WATER) = 2 sulfate (MNXM58) + 8 e(-) (MNXM861)
Not balanced or not checked.
Compounds:
- thiosulfate (MNXM1094289; chebi:33542), HO3S2, charge -1, SMILES [H]SS(=O)(=O)[O-]
- H2O (WATER; mnx:WATER), H2O, charge 0, SMILES [H]O[H]
- sulfate (MNXM58; chebi:16189), O4S, charge -2, SMILES O=S(=O)([O-])[O-]
- e(-) (MNXM861; chebi:10545)

The same reaction in each source database:
- MetaCyc: 2 sulfate + 11 H+ + 8 E- <=> thiosulfate + 5 H2O
- ModelSEED: 2 Sulfate + 11 H+ + 8 e- = 5 H2O + H2S2O3

Names: SOXA-FDENIT-RXN.c; SOXA-FDENIT-RXN.p

Source identifiers: MetaCyc SOXA-FDENIT-RXN, ModelSEED rxn27207, ModelSEED rxn27208
MetaNetX MNXR123884
